Organism: Bifidobacterium longum NCC2705
EC: 2.4.99.16
Specific function: Maltosyltransferase that uses maltose 1-phosphate (M1P) as the sugar donor to elongate linear or branched alpha-(1->4)-glucans. Is involved in a branched alpha-glucan biosynthetic pathway from trehalose, together with TreS, Mak and GlgB.
Domains: Alpha-amylase (PF00128), DUF3416 (PF11896)

Pathways:
Starch and sucrose metabolism (map00500)

Gene Ontology:
Biological process: alpha-glucan biosynthetic process
Molecular function: hydrolase activity, hydrolyzing O-glycosyl compounds; transferase activity, transferring hexosyl groups

References:
PMID 12381787

Protein: Alpha-1,4-glucan:maltose-1-phosphate maltosyltransferase (gene GLGE, UniProt Q8G784, HMDBP14636); also called GMPMT, (1->4)-alpha-D-glucan:maltose-1-phosphate alpha-D-maltosyltransferase